An enzyme

[Reaction]
* prenyl diphosphate + 5 3-methylbut-3-en-1-yl diphosphate = all-trans-hexaprenyl diphosphate + 5 diphosphate

[Reactions in KEGG]
* Dimethylallyl diphosphate + 5 Isopentenyl diphosphate <=> all-trans-Hexaprenyl diphosphate + 5 Diphosphate (R13302)

[Substrates]
* prenyl diphosphate; 3-methylbut-3-en-1-yl diphosphate

[Products]
* all-trans-hexaprenyl diphosphate; diphosphate

This enzyme is hexaprenyl diphosphate synthase (prenyl-diphosphate specific).
EC 2.5.1.158
Class: Transferases > Transferring alkyl or aryl groups, other than methyl groups > Transferring alkyl or aryl groups, other than methyl groups (only sub-subclass identified to date)
Systematic name: prenyl-diphosphate:3-methylbut-3-en-1-yl-diphosphate transferase (adding 5 units of 3-methylbut-3-en-1-yl)
Also called: HexPPS

[Comment]
* This activity has been characterized from a number of fungal bifunctional enzymes. Following the formation of hexaprenyl diphosphate, a different domain in the enzymes catalyses its cyclization into a triterpene (see EC 4.2.3.221, macrophomene synthase and EC 4.2.3.220, talaropentaene synthase). cf. EC 2.5.1.82, hexaprenyl diphosphate synthase [geranylgeranyl-diphosphate specific].

[Orthologs]
* hexaprenyl diphosphate synthase / talaropentaene synthase (K27606)
* hexaprenyl diphosphate synthase / macrophomene synthase (K27607)

[History]
* EC 2.5.1.158 created 2024

[References]
* Tao H et al. Discovery of non-squalene triterpenes. Nature 606:414-419 (2022) PMID:35650436
